Compound: Sinapoyl aldehyde
KEGG compound C05610
Also called: Sinapaldehyde

Properties
Formula: C11H12O4
Exact mass: 208.0736
Mol weight: 208.21

Reactions
Sinapoyl aldehyde + CoA + NADP+ <=> Sinapoyl-CoA + NADPH + H+ (R02220, EC 1.2.1.44)
Sinapyl alcohol + NADP+ <=> Sinapoyl aldehyde + NADPH + H+ (R03918, EC 1.1.1.195)
5-Hydroxyconiferaldehyde + S-Adenosyl-L-methionine <=> Sinapoyl aldehyde + S-Adenosyl-L-homocysteine (R06576, EC 2.1.1.68)
Sinapoyl aldehyde + NAD+ + H2O <=> Sinapate + NADH + H+ (R07441, EC 1.2.1.68)
Sinapoyl aldehyde + NADP+ + H2O <=> Sinapate + NADPH + H+ (R07442, EC 1.2.1.68)

Pathways
Phenylpropanoid biosynthesis (map00940)
Biosynthesis of phenylpropanoids (map01061)
Metabolic pathways (map01100)
Biosynthesis of secondary metabolites (map01110)

Modules
Monolignol biosynthesis, phenylalanine/tyrosine => monolignol (M00039)

Classification
Phytochemical compounds > Phenylpropanoids > Monolignols > Sinapate derivatives

Cross-references
CAS: 4206-58-0
PubChem: 7932
KNApSAcK: C00002775 C00031384
PDB-CCD: SNY[PDBj]
NIKKAJI: J329.696B
